A glycan

Properties:
- Mass: 1073
- Composition: (Gal)3 (Glc)1 (GlcNAc)2

This glycan is (Gal)3 (Glc)1 (GlcNAc)2.
KEGG glycan G05812

Cross-references:
- CCSD
- GlyTouCan: G25052RV
- JCGGDB: JCGG-STR011938
